A drug

[Properties]
* Formula: C3H7NO3S
* Exact mass: 137.0147
* Mol weight: 137.16

[Efficacy]
* Antineoplastic

[Targets]
* GAPDH

This drug is Misetionamide (USAN/INN).
KEGG drug D12792

[Classification]
* Target-based classification of drugs > Enzymes > Oxidoreductases (EC1) > Dehydrogenases > GAPDH

[Comment]
* Treatment of pancreatic cancer
* Oxathiazinane derivate

[Cross-references]
* CAS: 856785-75-6
* PubChem: 497621205
